FdsR regulon
Pseudomonas mendocina ymp, RegPrecise 3

Biological process: Formate oxydation
Effector: Formate
Regulator family: ModE
Regulator locus tag: Pmen_0386
Regulog: FdsR - Pseudomonadaceae
Regulator type: Transcription factor
Regulation mode: repressor (activator)
Size: 5 genes in 2 operons
Method: comparative genomics reconstruction; positions are relative to the first gene's start codon

Regulated operons:
- fdsR. Sites: ATATGAAGTAAAGTTCTTAT at -94 (score 6); ATATGAATCCTTGAACATAT at -18 (score 5.6). Genes: fdsR (Pmen_0386): Formate dehydrogenase transcriptional regulator FdsR, ModE family.
- fdsG-fdsB-fdsA-fdsD. Sites: ATATGTTCAAGGATTCATAT at -200 (score 5.6); ATAAGAACTTTACTTCATAT at -124 (score 6). Genes: fdsG (Pmen_0387): NAD-dependent formate dehydrogenase (EC 1.2.1.2), gamma subunit; fdsB (Pmen_0388): NAD-dependent formate dehydrogenase (EC 1.2.1.2), beta subunit; fdsA (Pmen_0389): NAD-dependent formate dehydrogenase (EC 1.2.1.2), alpha subunit; fdsD (Pmen_0390): NAD-dependent formate dehydrogenase (EC 1.2.1.2), delta subunit.
